danthron
Homo sapiens, Comparative Toxicogenomics Database, MeSH C004315

Danthron results in increased expression of protein:
- ATF6, BAX, BCL2L1, BID, BIRC3, DDIT3, DIABLO, FAS, FASLG, HSPA5, TNFSF10 (PMID 21126053)

Danthron results in decreased expression of protein:
- BCL2, BCL2L1, BIRC2, BIRC5, SOD1, SOD2, XIAP (PMID 21126053)

Danthron results in increased expression of mRNA:
- AIFM1, CASP3, CASP8, CASP9, ENDOG (PMID 21126053)

Danthron binds to protein:
- ALB (PMID 16404478)

Danthron results in decreased activity of protein:
- CYP1A2 (PMID 33438235)

Interactions in context:
- danthron inhibits the reaction [Tetrachlorodibenzodioxin results in increased activity of AHR protein] (PMID 19269596)
- danthron affects the localization of and results in increased expression of AIFM1 protein (PMID 21126053)
- benzoylcarbonyl-aspartyl-glutamyl-valyl-aspartyl-fluoromethyl ketone inhibits the reaction [danthron results in increased activity of CASP3 protein] (PMID 21126053)
- danthron results in increased activity of and results in increased expression of CASP3 protein (PMID 21126053)
- benzyloxycarbonyl-isoleucyl-glutamyl-threonyl-aspartic acid fluoromethyl ketone inhibits the reaction [danthron results in increased activity of CASP8 protein] (PMID 21126053)
- danthron results in increased activity of and results in increased expression of CASP8 protein (PMID 21126053)
- benzyloxycarbonyl-leucyl-glutamyl-histidyl-aspartic acid fluoromethyl ketone inhibits the reaction [danthron results in increased activity of CASP9 protein] (PMID 21126053)
- danthron results in increased activity of and results in increased expression of CASP9 protein (PMID 21126053)
- danthron affects the localization of and results in increased expression of CYCS protein (PMID 21126053)
- danthron affects the localization of and results in increased expression of ENDOG protein (PMID 21126053)
